Subunit: SNX27
Organism: Homo sapiens

Complexes listed under this subunit:
1. SNX27 x2 [PDB; PDB:5zn9, PDB:4has]
2. OTULIN x2, SNX27 x2 [PDB; PDB:6sak]